Curated chemical-gene interactions, Comparative Toxicogenomics Database
Organism: Salmo salar

Effects on cell and tissue processes:
- [Chlorpyrifos results in decreased glucose metabolic process] which results in decreased abundance of the compound, in Hepatocytes (PMID 31536758)

Compound: fructose-1,6-diphosphate (MeSH C029063)
